Model of budding yeast critical cell size dependence on growth rate with parameter set 3114 (BioModels MODEL1808310001)

Model published in the paper Chaperone availability subordinates cell cycle entry to growth and stress by David F. Moreno1, Eva Parisi1, Galal Yahya, Federico Vaggi, Attila Csikász-Nagy, Martí Aldea

Compartments: compartment (size 1e-11)

Species
- Cln3F: initial 0
- Cln3U: initial 0
- Ydj1: initial 0
- YP: initial 0
- YC: initial 0
- ProtU: initial 0
- ProtF: initial 0

Reactions
1. Cln3U synthesis: (nothing) => Cln3U
   rate = compartment * Constant_flux__irreversible(ksCln3)
2. ProtU synthesis: (nothing) => ProtU
   rate = compartment * Constant_flux__irreversible(ksProt)
3. YP formation: Ydj1 + ProtU => YP
   rate = compartment * kb * Ydj1 * ProtU
4. YC formation: Ydj1 + Cln3U => YC
   rate = compartment * kb * Ydj1 * Cln3U
5. YP release: YP => Ydj1 + ProtF
   rate = compartment * kr * YP
6. YC release: YC => Ydj1 + Cln3F
   rate = compartment * kr * YC
7. Cln3U degradation: Cln3U => (nothing)
   rate = compartment * kdCln3U * Cln3U
8. Cln3F degradation: Cln3F => (nothing)
   rate = compartment * kdCln3F * Cln3F
9. ProtU degradation: ProtU => (nothing)
   rate = compartment * kdProtU * ProtU
10. YC degradation to Ydj1: YC => Ydj1
   rate = compartment * kdCln3U * YC
11. YP degradation to Ydj1: YP => Ydj1
   rate = compartment * kdProtU * YP
12. ProtF degradation: ProtF => (nothing)
   rate = compartment * kdProtF * ProtF
13. Ydj1 degradation: Ydj1 => (nothing)
   rate = compartment * kdYdj1 * Ydj1
14. Ydj1 synthesis: (nothing) => Ydj1
   rate = compartment * Constant_flux__irreversible(ksYdj1)
15. YC degradation to Cln3U: YC => Cln3U
   rate = compartment * kdYdj1 * YC
16. YP degradation to ProtU: YP => ProtU
   rate = compartment * kdYdj1 * YP

Rules and equations
- Free_Cln3__r_u_ = Cln3F * quantity_to_number_factor_0 * compartment / (Cln3F * quantity_to_number_factor_0 * compartment + Cln3U * quantity_to_number_factor_0 * compartment)
- Unfolded_Cln3__r_u_ = 1 - Free_Cln3__r_u_
- Folded_Prot__r_u_ = ProtF * quantity_to_number_factor_0 * compartment / (ProtF * quantity_to_number_factor_0 * compartment + ProtU * quantity_to_number_factor_0 * compartment)
- Unfolded_Prot__r_u_ = 1 - Folded_Prot__r_u_
- Bound_Ydj1__r_u_ = (YC * quantity_to_number_factor_0 * compartment + YP * quantity_to_number_factor_0 * compartment) / (YC * quantity_to_number_factor_0 * compartment + YP * quantity_to_number_factor_0 * compartment + Ydj1 * quantity_to_number_factor_0 * compartment)
- Available_Ydj1__r_u_ = 1 - Bound_Ydj1__r_u_

Functions
- Constant_flux__irreversible(v) = v

Parameters
ksCln3 = 0.126; ksProt = 0.2; kdCln3U = 0.0693; kdCln3F = 0.0385; kdProtU = 0.0726; kb = 0.891; kr = 0.388; ksYdj1 = 0.000919; kdProtF = 0.000726; kdYdj1 = 0.00577; quantity_to_number_factor_0 (quantity to number factor) = 6.02214e+20